DnaJ homolog subfamily B member 8
KEGG ortholog K09514
Symbol: DNAJB8

Functional classification
KEGG Orthology (KO) > Brite Hierarchies > Protein families: genetic information processing > Chaperones and folding catalysts
Chaperones and folding catalysts > Heat shock proteins > HSP40 / DNAJ

Genes in model organisms
Homo sapiens (human): DNAJB8
Mus musculus (house mouse): Dnajb8
Rattus norvegicus (rat): Dnajb8

References
Hageman J et al. A DNAJB chaperone subfamily with HDAC-dependent activities suppresses toxic protein aggregation. Mol Cell 37:355-69 (2010) PMID:20159555
